TCTN2
Organism: Homo sapiens
Identifier: Q96GX1
Protein name: Tectonic-2

Regulation collected from pathway and interaction resources:
- EFNB2 (Ephrin-B2) acts on TCTN2 [Cellinker; PMID 32589946]
- TCTN1 (Tectonic-1) acts on TCTN2 [Cellinker; PMID 21725307]

Intercellular roles and location: adhesion, cell adhesion, cell surface, intracellular, plasma membrane, plasma membrane transmembrane, transmembrane